Organism: Mus musculus (Mouse)

Member: Phosphatidylethanolamine N-methyltransferase, gene Pemt, UniProt Q61907, EC 2.1.1.17, 2.1.1.71
  a 1,2-diacyl-sn-glycero-3-phospho-N-methylethanolamine + S-adenosyl-L-methionine => a 1,2-diacyl-sn-glycero-3-phospho-N,N-dimethylethanolamine + S-adenosyl-L-homocysteine + H(+) [RHEA:32735] PMID:9371769
  a 1,2-diacyl-sn-glycero-3-phospho-N,N-dimethylethanolamine + S-adenosyl-L-methionine => a 1,2-diacyl-sn-glycero-3-phosphocholine + S-adenosyl-L-homocysteine + H(+) [RHEA:32739] PMID:9371769
  a 1,2-diacyl-sn-glycero-3-phosphoethanolamine + S-adenosyl-L-methionine => a 1,2-diacyl-sn-glycero-3-phospho-N-methylethanolamine + S-adenosyl-L-homocysteine + H(+) [RHEA:11164] PMID:9371769
  1,2-di-(9Z-octadecenoyl)-sn-glycero-3-phosphoethanolamine + S-adenosyl-L-methionine => 1,2-di-(9Z-octadecenoyl)-sn-glycero-3-phospho-N-methylethanolamine + S-adenosyl-L-homocysteine + H(+) [RHEA:70619]
  1,2-di-(9Z-octadecenoyl)-sn-glycero-3-phospho-N-methylethanolamine + S-adenosyl-L-methionine => 1,2-di-(9Z-octadecenoyl)-sn-glycero-3-phospho-N,N-dimethylethanolamine + S-adenosyl-L-homocysteine + H(+) [RHEA:46112]
  1,2-di-(9Z-octadecenoyl)-sn-glycero-3-phospho-N,N-dimethylethanolamine + S-adenosyl-L-methionine => 1,2-di-(9Z-octadecenoyl)-sn-glycero-3-phosphocholine + S-adenosyl-L-homocysteine + H(+) [RHEA:70623]
  1,2-di-(9Z,12Z-octadecadienoyl)-sn-glycero-3-phosphoethanolamine + S-adenosyl-L-methionine => 1,2-di-(9Z,12Z-octadecadienoyl)-sn-glycero-3-phospho-N-methylethanolamine + S-adenosyl-L-homocysteine + H(+) [RHEA:70739]
  1,2-di-(9Z,12Z-octadecadienoyl)-sn-glycero-3-phospho-N-methylethanolamine + S-adenosyl-L-methionine => 1,2-di-(9Z,12Z-octadecadienoyl)-sn-glycero-3-phospho-N,N-dimethylethanolamine + S-adenosyl-L-homocysteine + H(+) [RHEA:70743]
  1,2-di-(9Z,12Z-octadecadienoyl)-sn-glycero-3-phospho-N,N-dimethylethanolamine + S-adenosyl-L-methionine => 1,2-di-(9Z,12Z-octadecadienoyl)-sn-glycero-3-phosphocholine + S-adenosyl-L-homocysteine + H(+) [RHEA:70747]
  1,2-di-(9Z,12Z,15Z-octadecatrienoyl)-sn-glycero-3-phosphoethanolamine + S-adenosyl-L-methionine => 1,2-di-(9Z,12Z,15Z-octadecatrienoyl)-sn-glycero-3-phospho-N-methylethanolamine + S-adenosyl-L-homocysteine + H(+) [RHEA:70751]
  1,2-di-(9Z,12Z,15Z-octadecatrienoyl)-sn-glycero-3-phospho-N-methylethanolamine + S-adenosyl-L-methionine => 1,2-di-(9Z,12Z,15Z-octadecatrienoyl)-sn-glycero-3-phospho-N,N-dimethylethanolamine + S-adenosyl-L-homocysteine + H(+) [RHEA:70755]
  1,2-di-(9Z,12Z,15Z-octadecatrienoyl)-sn-glycero-3-phospho-N,N-dimethylethanolamine + S-adenosyl-L-methionine => 1,2-di-(9Z,12Z,15Z-octadecatrienoyl)-sn-glycero-3-phosphocholine + S-adenosyl-L-homocysteine + H(+) [RHEA:70759]
  1-hexadecanoyl-2-(4Z,7Z,10Z,13Z,16Z,19Z-docosahexaenoyl)-sn-glycero-3-phosphoethanolamine + S-adenosyl-L-methionine => 1-hexadecanoyl-2-(4Z,7Z,10Z,13Z,16Z,19Z-docosahexaenoyl)-sn-glycero-3-phospho-N-methylethanolamine + S-adenosyl-L-homocysteine + H(+) [RHEA:70763]
  1-hexadecanoyl-2-(4Z,7Z,10Z,13Z,16Z,19Z-docosahexaenoyl)-sn-glycero-3-phospho-N-methylethanolamine + S-adenosyl-L-methionine => 1-hexadecanoyl-2-(4Z,7Z,10Z,13Z,16Z,19Z-docosahexaenoyl)-sn-glycero-3-phospho-N,N-dimethylethanolamine + S-adenosyl-L-homocysteine + H(+) [RHEA:70767]
  1-hexadecanoyl-2-(4Z,7Z,10Z,13Z,16Z,19Z-docosahexaenoyl)-sn-glycero-3-phospho-N,N-dimethylethanolamine + S-adenosyl-L-methionine => 1-hexadecanoyl-2-(4Z,7Z,10Z,13Z,16Z,19Z-docosahexaenoyl)-sn-glycero-3-phosphocholine + S-adenosyl-L-homocysteine + H(+) [RHEA:70771]
  Location: Endoplasmic reticulum membrane; Multi-pass membrane protein. Mitochondrion membrane; Multi-pass membrane protein
  Function: Catalyzes the three sequential steps of the methylation pathway for the biosynthesis of phosphatidylcholine, a critical and essential component for membrane structure (Probable) (PubMed:9371769). Uses S-adenosylmethionine (S-adenosyl-L-methionine, SAM or AdoMet) as the methyl group donor for the methylation of phosphatidylethanolamine (1,2-diacyl-sn-glycero-3-phosphoethanolamine, PE) to phosphatidylmonomethylethanolamine (1,2-diacyl-sn-glycero-3-phospho-N-methylethanolamine, PMME), PMME to phosphatidyldimethylethanolamine (1,2-diacyl-sn-glycero-3-phospho-N,N-dimethylethanolamine, PDME), and PDME to phosphatidylcholine (1,2-diacyl-sn-glycero-3-phosphocholine, PC), producing S-adenosyl-L-homocysteine in each step (PubMed:9371769).
  Evidence for the pathway: curator inference (PMID:9371769)

Sub-pathway: phosphocholine from choline
Step 1 of 1: Choline kinase alpha, gene Chka, UniProt O54804, EC 2.7.1.32, 2.7.1.82
  choline + ATP => phosphocholine + ADP + H(+) [RHEA:12837]
  ethanolamine + ATP => phosphoethanolamine + ADP + H(+) [RHEA:13069]
  L-tyrosyl-[protein] + ATP => O-phospho-L-tyrosyl-[protein] + ADP + H(+) [RHEA:10596]
  Location: Cytoplasm, cytosol. [Isoform 1]: Lipid droplet
  Function: Plays a key role in phospholipid biosynthesis by catalyzing the phosphorylation of free choline to phosphocholine, the first step in phosphatidylcholine biosynthesis. Also phosphorylates ethanolamine, thereby contributing to phosphatidylethanolamine biosynthesis. Has higher activity with choline.
  Function: [Isoform 1]: This isoform plays a key role in lipolysis of lipid droplets following glucose deprivation (By similarity). In response to glucose deprivation, phosphorylated by AMPK, promoting localization to lipid droplets (By similarity). Phosphorylation is followed by acetylation by KAT5, leading to dissociation of the homodimer into a monomer (By similarity). Monomeric CHKA isoform 1 is converted into a tyrosine-protein kinase, which phosphorylates lipid droplet structural proteins PLIN2 and PLIN3, leading to lipolysis of lipid droplets (By similarity).
  Evidence for the pathway: by similarity

Sub-pathway: phosphatidylcholine from phosphocholine
Step 1 of 2: Choline-phosphate cytidylyltransferase A, gene Pcyt1a, UniProt P49586, EC 2.7.7.15
  phosphocholine + CTP + H(+) => CDP-choline + diphosphate [RHEA:18997] PMID:12842190
  Regulation: Interconverts between an inactive cytosolic form and an active membrane-bound form. Activation involves disruption of an inhibitory interaction between helices at the base of the active site and the autoinhibitory (AI) region.
  Location: Cytoplasm, cytosol. Membrane; Peripheral membrane protein. Endoplasmic reticulum membrane; Peripheral membrane protein. Nucleus
  Evidence for the pathway: experimental (PMID:12842190)
Step 1 of 2: Choline-phosphate cytidylyltransferase B, gene Pcyt1b, UniProt Q811Q9, EC 2.7.7.15
  phosphocholine + CTP + H(+) => CDP-choline + diphosphate [RHEA:18997] PMID:12842190
  Location: Endoplasmic reticulum. Cytoplasm
  Evidence for the pathway: experimental (PMID:12842190)
Step 2 of 2: Choline/ethanolaminephosphotransferase 1, gene Cept1, UniProt Q8BGS7, EC 2.7.8.1, 2.7.8.2, 2.7.8.22
  CDP-ethanolamine + a 1,2-diacyl-sn-glycerol => a 1,2-diacyl-sn-glycero-3-phosphoethanolamine + CMP + H(+) [RHEA:32943]
  CDP-choline + a 1,2-diacyl-sn-glycerol => a 1,2-diacyl-sn-glycero-3-phosphocholine + CMP + H(+) [RHEA:32939]
  1-O-alkyl-2-acyl-sn-glycerol + CDP-choline => a 1-O-alkyl-2-acyl-sn-glycero-3-phosphocholine + CMP + H(+) [RHEA:36179]
  a 1-O-(1Z-alkenyl)-2-acyl-sn-glycerol + CDP-choline => a 1-O-(1Z-alkenyl)-2-acyl-sn-glycero-3-phosphocholine + CMP + H(+) [RHEA:36227]
  1,2-dioctanoyl-sn-glycerol + CDP-choline => 1,2-dioctanoyl-sn-glycero-3-phosphocholine + CMP + H(+) [RHEA:54232]
  1,2-didecanoyl-sn-glycerol + CDP-choline => 1,2-didecanoyl-sn-glycero-3-phosphocholine + CMP + H(+) [RHEA:54236]
  CDP-choline + 1,2-di-(9Z-octadecenoyl)-sn-glycerol => 1,2-di-(9Z-octadecenoyl)-sn-glycero-3-phosphocholine + CMP + H(+) [RHEA:54240]
  1-hexadecanoyl-2-(9Z-octadecenoyl)-sn-glycerol + CDP-choline => 1-hexadecanoyl-2-(9Z-octadecenoyl)-sn-glycero-3-phosphocholine + CMP + H(+) [RHEA:54244]
  CDP-ethanolamine + 1,2-di-(9Z-octadecenoyl)-sn-glycerol => 1,2-di-(9Z-octadecenoyl)-sn-glycero-3-phosphoethanolamine + CMP + H(+) [RHEA:54248]
  1-hexadecanoyl-2-(9Z-octadecenoyl)-sn-glycerol + CDP-ethanolamine => 1-hexadecanoyl-2-(9Z-octadecenoyl)-sn-glycero-3-phosphoethanolamine + CMP + H(+) [RHEA:54252]
  1-hexadecanoyl-2-(4Z,7Z,10Z,13Z,16Z,19Z-docosahexaenoyl)-sn-glycerol + CDP-choline => 1-hexadecanoyl-2-(4Z,7Z,10Z,13Z,16Z,19Z-docosahexaenoyl)-sn-glycero-3-phosphocholine + CMP + H(+) [RHEA:54332]
  1,2-di-(9Z-hexadecenoyl)-sn-glycerol + CDP-choline => 1,2-di-(9Z-hexadecenoyl)-sn-glycero-3-phosphocholine + CMP + H(+) [RHEA:54336]
  1,2-di-(9Z-hexadecenoyl)-sn-glycerol + CDP-ethanolamine => 1,2-di-(9Z-hexadecenoyl)-sn-glycero-3-phosphoethanolamine + CMP + H(+) [RHEA:54340]
  1-O-hexadecyl-2-acetyl-sn-glycerol + CDP-choline => 1-O-hexadecyl-2-acetyl-sn-glycero-3-phosphocholine + CMP + H(+) [RHEA:54348]
  1-O-hexadecyl-2-(5Z,8Z,11Z,14Z-eicosatetraenoyl)-sn-glycerol + CDP-choline => 1-O-hexadecyl-2-(5Z,8Z,11Z,14Z)-eicosatetraenoyl-sn-glycero-3-phosphocholine + CMP + H(+) [RHEA:54352]
  Cofactors: Mg(2+), Mn(2+)
  Location: Endoplasmic reticulum membrane; Multi-pass membrane protein. Nucleus membrane; Multi-pass membrane protein
  Function: Catalyzes both phosphatidylcholine and phosphatidylethanolamine biosynthesis from CDP-choline and CDP-ethanolamine, respectively. Involved in protein-dependent process of phospholipid transport to distribute phosphatidyl choline to the lumenal surface. Has a higher cholinephosphotransferase activity than ethanolaminephosphotransferase activity.
  Evidence for the pathway: by similarity
Step 2 of 2: Cholinephosphotransferase 1, gene Chpt1, UniProt Q8C025, EC 2.7.8.2
  CDP-choline + a 1,2-diacyl-sn-glycerol => a 1,2-diacyl-sn-glycero-3-phosphocholine + CMP + H(+) [RHEA:32939]
  1-octadecanoyl-2-(5Z,8Z,11Z,14Z-eicosatetraenoyl)-sn-glycerol + CDP-choline => 1-octadecanoyl-2-(5Z,8Z,11Z,14Z-eicosatetraenoyl)-sn-glycero-3-phosphocholine + CMP + H(+) [RHEA:54344]
  1-hexadecanoyl-2-(9Z-octadecenoyl)-sn-glycerol + CDP-choline => 1-hexadecanoyl-2-(9Z-octadecenoyl)-sn-glycero-3-phosphocholine + CMP + H(+) [RHEA:54244]
  1-hexadecanoyl-2-(4Z,7Z,10Z,13Z,16Z,19Z-docosahexaenoyl)-sn-glycerol + CDP-choline => 1-hexadecanoyl-2-(4Z,7Z,10Z,13Z,16Z,19Z-docosahexaenoyl)-sn-glycero-3-phosphocholine + CMP + H(+) [RHEA:54332]
  1,2-dioctanoyl-sn-glycerol + CDP-choline => 1,2-dioctanoyl-sn-glycero-3-phosphocholine + CMP + H(+) [RHEA:54232]
  Cofactors: Mg(2+), Mn(2+)
  Location: Golgi apparatus membrane; Multi-pass membrane protein
  Evidence for the pathway: by similarity

Pathway: phosphatidylcholine biosynthesis (phospholipid metabolism) in Mus musculus (Mouse).
